Ortholog: L-ribulose-5-phosphate 4-epimerase
KEGG ortholog K01786
Symbol: araD
EC: 5.1.3.4

## Pathways
- Pentose and glucuronate interconversions

## Functional classification
- Enzymes > 5. Isomerases > 5.1  Racemases and epimerases > 5.1.3  Acting on carbohydrates and derivatives > 5.1.3.4  L-ribulose-5-phosphate 4-epimerase

## Cross-references
- COG:
- GO:

## References
- Yew WS and Gerlt JA. Utilization of L-ascorbate by Escherichia coli K-12: assignments of functions to products of the yjf-sga and yia-sgb operons. J Bacteriol 184:302-6 (2002) PMID:11741871 [E.coli]
